LPS lipid A biosynthesis in Frankia casuarinae (strain DSM 45818 / CECT 9043 / HFP020203 / CcI3)

Class: Bacterial outer membrane biogenesis

Member: Bifunctional protein GlmU, gene glmU (Francci3_3961), UniProt Q2J5Y1, EC 2.7.7.23, 2.3.1.157
  alpha-D-glucosamine 1-phosphate + acetyl-CoA = N-acetyl-alpha-D-glucosamine 1-phosphate + CoA + H(+) [RHEA:13725]
  N-acetyl-alpha-D-glucosamine 1-phosphate + UTP + H(+) = UDP-N-acetyl-alpha-D-glucosamine + diphosphate [RHEA:13509]
  Cofactors: Mg(2+)
  Location: Cytoplasm
  Evidence for the pathway: by sequence model
